Left side:
- 3-bromo-4-hydroxybenzoate: CHEBI:140203; formula C7H4BrO3, charge -1; SMILES O=C([O-])c1ccc(O)c(Br)c1
- bromide: CHEBI:15858; formula Br, charge -1; SMILES [Br-]
- NADPH [NADPH(4−)]: CHEBI:57783; formula C21H26N7O17P3, charge -4; SMILES NC(=O)C1=CN([C@@H]2O[C@H](COP(=O)([O-])OP(=O)([O-])OC[C@H]3O[C@@H](n4cnc5c(N)ncnc54)[C@H](OP(=O)([O-])[O-])[C@@H]3O)[C@@H](O)[C@H]2O)C=CC1
- O2 [dioxygen]: CHEBI:15379; formula O2, charge 0; SMILES O=O
- 3 x H(+) [hydron]: CHEBI:15378; formula H, charge 1; SMILES [H+]
Right side:
- 2,4-dibromophenol: CHEBI:34238; formula C6H4Br2O, charge 0; SMILES Oc1ccc(Br)cc1Br
- CO2 [carbon dioxide]: CHEBI:16526; formula CO2, charge 0; SMILES O=C=O
- NADP(+) [NADP(3−)]: CHEBI:58349; formula C21H25N7O17P3, charge -3; SMILES NC(=O)c1ccc[n+]([C@@H]2O[C@H](COP(=O)([O-])OP(=O)([O-])OC[C@H]3O[C@@H](n4cnc5c(N)ncnc54)[C@H](OP(=O)([O-])[O-])[C@@H]3O)[C@@H](O)[C@H]2O)c1
- 2 x H2O [water]: CHEBI:15377; formula H2O, charge 0; SMILES O
Reaction SMILES (left to right): O=C([O-])C1=CC(Br)=C(O)C=C1.[Br-].NC(=O)C1=CN([C@@H]2O[C@H](COP(=O)([O-])OP(=O)([O-])OC[C@H]3O[C@@H](N4C=NC5=C4N=CN=C5N)[C@H](OP(=O)([O-])[O-])[C@@H]3O)[C@@H](O)[C@H]2O)C=CC1.O=O.[H+].[H+].[H+]>>OC1=C(Br)C=C(Br)C=C1.O=C=O.NC(=O)C1=CC=C[N+]([C@@H]2O[C@H](COP(=O)([O-])OP(=O)([O-])OC[C@H]3O[C@@H](N4C=NC5=C4N=CN=C5N)[C@H](OP(=O)([O-])[O-])[C@@H]3O)[C@@H](O)[C@H]2O)=C1.[H]O[H].[H]O[H]
Status: approved, chemically balanced.

Enzymes curated in Swiss-Prot (2 proteins, 2 organisms):
- Marinomonas mediterranea (strain ATCC 700492 / JCM 21426 / NBRC 103028 / MMB-1): bmp5, 4-hydroxybenzoate brominase (decarboxylating) (F2K079; physiological direction left-to-right; experimental; PMID:25061970)
- Pseudoalteromonas luteoviolacea (strain 2ta16): bmp5, 4-hydroxybenzoate brominase (decarboxylating) (V4HM83; physiological direction left-to-right; experimental; PMID:24974229)

Literature: PMID:24974229, PMID:25061970

These participants make up RHEA:56356: 3-bromo-4-hydroxybenzoate + bromide + NADPH + O2 + 3 H(+) = 2,4-dibromophenol + CO2 + NADP(+) + 2 H2O
Cross-references: MetaCyc RXN-19062; KEGG R12016
Comment: RHEA:56356 part-of RHEA:56348
